Regulator: ZNF48 (zinc finger protein 48)
Species: Homo sapiens
Database: CollecTRI2
Regulator class: DNA-binding transcription factor
Content: signed links from curated resources and from text mining of abstracts (ExTRI2); counts in brackets are statements of an increase or a decrease

Activated targets (2):
- POU5F1 (POU class 5 homeobox 1): ExTRI2; PMID 26423361
- NANOG (Nanog homeobox): ExTRI2; PMID 26423361
